Purine regulon
Lactobacillus delbrueckii subsp. bulgaricus ATCC BAA-365, RegPrecise 3

Biological process: Purine metabolism
Effector: Adenine; Guanine
Regulator family: RF00167
Regulog: Purine - Lactobacillaceae
Regulator type: RNA regulatory element
Size: 2 genes in 1 operons
Method: comparative genomics reconstruction; positions are relative to the first gene's start codon

Regulated operons:
- xpt-pbuX. Element: TAACTTAACAAATGT... at -166 (score 59.1). Genes: xpt (LBUL_0250): Xanthine phosphoribosyltransferase (EC 2.4.2.22); pbuX (LBUL_0249): Xanthine/uracil permease.
